Regulator: ERAP2
Type: protein
Organism: Homo sapiens
Identifier: Q6P179
Protein name: Endoplasmic reticulum aminopeptidase 2

Targets:
1. ERAP2 up-regulates the quantity of peptide antigen (small molecule) by chemical modification. PMID 15908954
2. ERAP2 down-regulates the quantity of oligopeptide (small molecule) by chemical modification. PMID 15908954